NAD(+) biosynthesis in Rattus norvegicus (Rat)

Class: Cofactor biosynthesis

Member: Nicotinamide riboside kinase 1, gene Nmrk1, UniProt Q6AY91, EC 2.7.1.22, 2.7.1.173
  beta-nicotinamide D-riboside + ATP = beta-nicotinamide D-ribonucleotide + ADP + H(+) [RHEA:14017]
  beta-D-ribosylnicotinate + ATP = nicotinate beta-D-ribonucleotide + ADP + H(+) [RHEA:25568]
  Evidence for the pathway: by similarity

Sub-pathway: nicotinamide D-ribonucleotide from 5-phospho-alpha-D-ribose 1-diphosphate and nicotinamide
Step 1 of 1: Nicotinamide phosphoribosyltransferase, gene Nampt, UniProt Q80Z29, EC 2.4.2.12
  5-phospho-alpha-D-ribose 1-diphosphate + nicotinamide + H(+) => beta-nicotinamide D-ribonucleotide + diphosphate [RHEA:16149]
  Location: Nucleus. Cytoplasm. Secreted
  Function: Catalyzes the condensation of nicotinamide with 5-phosphoribosyl-1-pyrophosphate to yield nicotinamide mononucleotide, an intermediate in the biosynthesis of NAD. It is the rate limiting component in the mammalian NAD biosynthesis pathway. The secreted form behaves both as a cytokine with immunomodulating properties and an adipokine with anti-diabetic properties, it has no enzymatic activity, partly because of lack of activation by ATP, which has a low level in extracellular space and plasma. Plays a role in the modulation of circadian clock function. NAMPT-dependent oscillatory production of NAD regulates oscillation of clock target gene expression by releasing the core clock component: CLOCK-BMAL1 heterodimer from NAD-dependent SIRT1-mediated suppression.

Sub-pathway: NAD(+) from nicotinamide D-ribonucleotide
Step 1 of 1: Nicotinamide/nicotinic acid mononucleotide adenylyltransferase 2, gene Nmnat2, UniProt Q0HA29, EC 2.7.7.1, 2.7.7.18
  beta-nicotinamide D-ribonucleotide + ATP + H(+) <=> diphosphate + NAD(+) [RHEA:21360]
  nicotinate beta-D-ribonucleotide + ATP + H(+) <=> deamido-NAD(+) + diphosphate [RHEA:22860]
  Cofactors: Mg(2+)
  Regulation: Inhibited by P1-(adenosine-5')-P3-(nicotinamide-riboside-5')-triphosphate (Np3AD) and P1-(adenosine-5')-P4-(nicotinamide-riboside-5')-tetraphosphate (Np4AD).
  Location: Golgi apparatus membrane; Lipid-anchor. Cytoplasmic vesicle membrane; Lipid-anchor. Cytoplasm. Cell projection, axon
  Evidence for the pathway: by similarity

Sub-pathway: nicotinate D-ribonucleotide from nicotinate
Step 1 of 1: Nicotinate phosphoribosyltransferase, gene Naprt, UniProt Q6XQN1, EC 6.3.4.21
  5-phospho-alpha-D-ribose 1-diphosphate + nicotinate + ATP + H2O = nicotinate beta-D-ribonucleotide + ADP + phosphate + diphosphate [RHEA:36163]
  Cofactors: Mg(2+), Mn(2+)
  Location: Cytoplasm, cytosol
  Evidence for the pathway: by similarity

Sub-pathway: quinolinate from L-kynurenine
Step 1 of 3: Kynurenine 3-monooxygenase, gene Kmo, UniProt O88867, EC 1.14.13.9
  L-kynurenine + NADPH + O2 + H(+) = 3-hydroxy-L-kynurenine + NADP(+) + H2O [RHEA:20545] PMID:1332540
  Cofactors: FAD
  Location: Mitochondrion outer membrane; Multi-pass membrane protein
  Function: Catalyzes the hydroxylation of L-kynurenine (L-Kyn) to form 3-hydroxy-L-kynurenine (L-3OHKyn). Required for synthesis of quinolinic acid, a neurotoxic NMDA receptor antagonist and potential endogenous inhibitor of NMDA receptor signaling in axonal targeting, synaptogenesis and apoptosis during brain development. Quinolinic acid may also affect NMDA receptor signaling in pancreatic beta cells, osteoblasts, myocardial cells, and the gastrointestinal tract.
  Evidence for the pathway: by sequence model
Step 2 of 3: Kynureninase, gene Kynu, UniProt P70712, EC 3.7.1.3
  L-kynurenine + H2O = anthranilate + L-alanine + H(+) [RHEA:16813] PMID:9180257
  3-hydroxy-L-kynurenine + H2O = 3-hydroxyanthranilate + L-alanine + H(+) [RHEA:25143] PMID:9180257
  Cofactors: pyridoxal 5'-phosphate
  Regulation: Inhibited by o-methylbenzoylalanine (OMBA).
  Location: Cytoplasm, cytosol
  Function: Catalyzes the cleavage of L-kynurenine (L-Kyn) and L-3-hydroxykynurenine (L-3OHKyn) into anthranilic acid (AA) and 3-hydroxyanthranilic acid (3-OHAA), respectively. Has a preference for the L-3-hydroxy form. Also has cysteine-conjugate-beta-lyase activity.
  Evidence for the pathway: by sequence model
Step 3 of 3: 3-hydroxyanthranilate 3,4-dioxygenase, gene Haao, UniProt P46953, EC 1.13.11.6
  3-hydroxyanthranilate + O2 = (2Z,4Z)-2-amino-3-carboxymuconate 6-semialdehyde [RHEA:17953] PMID:2940338
  Cofactors: Fe(2+)
  Location: Cytoplasm, cytosol
  Evidence for the pathway: by sequence model

Sub-pathway: nicotinate D-ribonucleotide from quinolinate
Step 1 of 1: Nicotinate-nucleotide pyrophosphorylase [carboxylating], gene Qprt, UniProt Q5I0M2, EC 2.4.2.19
  nicotinate beta-D-ribonucleotide + CO2 + diphosphate = quinolinate + 5-phospho-alpha-D-ribose 1-diphosphate + 2 H(+) [RHEA:12733]
  Evidence for the pathway: by similarity

Sub-pathway: deamido-NAD(+) from nicotinate D-ribonucleotide
Step 1 of 1: Nicotinamide/nicotinic acid mononucleotide adenylyltransferase 2, gene Nmnat2, UniProt Q0HA29, EC 2.7.7.1, 2.7.7.18
  beta-nicotinamide D-ribonucleotide + ATP + H(+) <=> diphosphate + NAD(+) [RHEA:21360]
  nicotinate beta-D-ribonucleotide + ATP + H(+) <=> deamido-NAD(+) + diphosphate [RHEA:22860]
  Cofactors: Mg(2+)
  Regulation: Inhibited by P1-(adenosine-5')-P3-(nicotinamide-riboside-5')-triphosphate (Np3AD) and P1-(adenosine-5')-P4-(nicotinamide-riboside-5')-tetraphosphate (Np4AD).
  Location: Golgi apparatus membrane; Lipid-anchor. Cytoplasmic vesicle membrane; Lipid-anchor. Cytoplasm. Cell projection, axon
  Function: Nicotinamide/nicotinate-nucleotide adenylyltransferase that acts as an axon maintenance factor (By similarity). Axon survival factor required for the maintenance of healthy axons: acts by delaying Wallerian axon degeneration, an evolutionarily conserved process that drives the loss of damaged axons (By similarity). Catalyzes the formation of NAD(+) from nicotinamide mononucleotide (NMN) and ATP. Can also use the deamidated form; nicotinic acid mononucleotide (NaMN) as substrate but with a lower efficiency. Cannot use triazofurin monophosphate (TrMP) as substrate. Also catalyzes the reverse reaction, i.e. the pyrophosphorolytic cleavage of NAD(+). For the pyrophosphorolytic activity prefers NAD(+), NADH and NaAD as substrates and degrades nicotinic acid adenine dinucleotide phosphate (NHD) less effectively. Fails to cleave phosphorylated dinucleotides NADP(+), NADPH and NaADP(+). Also acts as an activator of ADP-ribosylation by supporting the catalytic activity of PARP16 and promoting mono-ADP-ribosylation of ribosomes by PARP16 (By similarity). May be involved in the maintenance of axonal integrity (By similarity).
  Evidence for the pathway: by similarity

Sub-pathway: NAD(+) from deamido-NAD(+) (L-Gln route)
Step 1 of 1: Glutamine-dependent NAD(+) synthetase, gene Nadsyn1, UniProt Q812E8, EC 6.3.5.1
  deamido-NAD(+) + L-glutamine + ATP + H2O => L-glutamate + AMP + diphosphate + NAD(+) + H(+) [RHEA:24384]
  Function: Catalyzes the final step of the nicotinamide adenine dinucleotide (NAD) de novo synthesis pathway, the ATP-dependent amidation of deamido-NAD using L-glutamine as a nitrogen source.
  Evidence for the pathway: by similarity
